Pathway: S-adenosyl-L-methionine biosynthesis
Organism: Populus trichocarpa (Western balsam poplar) (Populus balsamifera subsp. trichocarpa)

Class: Amino-acid biosynthesis

Sub-pathway: S-adenosyl-L-methionine from L-methionine
Step 1 of 1: S-adenosylmethionine synthase 1, gene METK1, UniProt A9P822, EC 2.5.1.6
  L-methionine + ATP + H2O = S-adenosyl-L-methionine + phosphate + diphosphate [RHEA:21080]
  Cofactors: Mn(2+), Mg(2+), Co(2+), K(+)
  Location: Cytoplasm
  Evidence for the pathway: by similarity
Step 1 of 1: S-adenosylmethionine synthase 2, gene METK2, UniProt A9PDZ7, EC 2.5.1.6
  L-methionine + ATP + H2O = S-adenosyl-L-methionine + phosphate + diphosphate [RHEA:21080]
  Cofactors: Mn(2+), Mg(2+), Co(2+), K(+)
  Location: Cytoplasm
  Function: Catalyzes the formation of S-adenosylmethionine from methionine and ATP. The reaction comprises two steps that are both catalyzed by the same enzyme: formation of S-adenosylmethionine (AdoMet) and triphosphate, and subsequent hydrolysis of the triphosphate.
  Evidence for the pathway: by similarity
Step 1 of 1: S-adenosylmethionine synthase 3, gene METK3, UniProt A9PEK8, EC 2.5.1.6
  L-methionine + ATP + H2O = S-adenosyl-L-methionine + phosphate + diphosphate [RHEA:21080]
  Cofactors: Mn(2+), Mg(2+), Co(2+), K(+)
  Location: Cytoplasm
  Evidence for the pathway: by similarity
Step 1 of 1: S-adenosylmethionine synthase 4, gene METK4, UniProt A9PHC5, EC 2.5.1.6
  L-methionine + ATP + H2O = S-adenosyl-L-methionine + phosphate + diphosphate [RHEA:21080]
  Cofactors: Mn(2+), Mg(2+), Co(2+), K(+)
  Location: Cytoplasm
  Function: Catalyzes the formation of S-adenosylmethionine from methionine and ATP. The reaction comprises two steps that are both catalyzed by the same enzyme: formation of S-adenosylmethionine (AdoMet) and triphosphate, and subsequent hydrolysis of the triphosphate.
  Evidence for the pathway: by similarity
Step 1 of 1: S-adenosylmethionine synthase 5, gene METK5, UniProt A9PHE9, EC 2.5.1.6
  L-methionine + ATP + H2O = S-adenosyl-L-methionine + phosphate + diphosphate [RHEA:21080]
  Cofactors: Mn(2+), Mg(2+), Co(2+), K(+)
  Location: Cytoplasm
  Function: Catalyzes the formation of S-adenosylmethionine from methionine and ATP. The reaction comprises two steps that are both catalyzed by the same enzyme: formation of S-adenosylmethionine (AdoMet) and triphosphate, and subsequent hydrolysis of the triphosphate.
  Evidence for the pathway: by similarity
